lipid A 4'-phosphatase
KEGG ortholog K23159
Symbol: lpxF
EC: 3.1.3.-

[Reactions catalysed]
* 1-PEtN-KDO-lipid A + H2O <=> 4'-Dephosphorylated 1-PEtN-KDO-lipid A + Orthophosphate (R12203)

[Pathways]
* Lipopolysaccharide biosynthesis (map00540)
* Metabolic pathways (map01100)

[Modules]
* KDO2-lipid A modification pathway (M00867)

[Functional classification]
* KEGG Orthology (KO) > Brite Hierarchies > Protein families: metabolism > Lipopolysaccharide biosynthesis proteins
* Lipopolysaccharide biosynthesis proteins > Lipid A

[Cross-references]
* COG: COG0671

[References]
* Cullen TW et al. Helicobacter pylori versus the host: remodeling of the bacterial outer membrane is required for survival in the gastric mucosa. PLoS Pathog 7:e1002454 (2011) doi:10.1371/journal.ppat.1002454
